Organism: Xenorhabdus nematophila (strain ATCC 19061 / DSM 3370 / CCUG 14189 / LMG 1036 / NCIMB 9965 / AN6)

Sub-pathway: L-serine from 3-phospho-D-glycerate
Step 2 of 3: Phosphoserine aminotransferase, gene serC (XNC1_1562), UniProt Q8RLW0, EC 2.6.1.52
  O-phospho-L-serine + 2-oxoglutarate = 3-phosphooxypyruvate + L-glutamate [RHEA:14329]
  4-(phosphooxy)-L-threonine + 2-oxoglutarate = (R)-3-hydroxy-2-oxo-4-phosphooxybutanoate + L-glutamate [RHEA:16573]
  Cofactors: pyridoxal 5'-phosphate
  Location: Cytoplasm
  Function: Catalyzes the reversible conversion of 3-phosphohydroxypyruvate to phosphoserine and of 3-hydroxy-2-oxo-4-phosphonooxybutanoate to phosphohydroxythreonine.
  Evidence for the pathway: by sequence model

Pathway: L-serine biosynthesis (amino-acid biosynthesis) in Xenorhabdus nematophila (strain ATCC 19061 / DSM 3370 / CCUG 14189 / LMG 1036 / NCIMB 9965 / AN6).
